Reaction: S-adenosyl-L-homocysteine + tRNA containing N7-methylguanine = S-adenosyl-L-methionine + tRNA
Not balanced or not checked.
Compounds:
- S-adenosyl-L-homocysteine (MNXM1102167; chebi:57856), C14H20N6O5S, charge 0, SMILES NC1=NC=NC2=C1N=CN2[C@@H]1O[C@H](CSCC[C@H]([NH3+])C(=O)[O-])[C@@H](O)[C@H]1O
- tRNA containing N7-methylguanine (MNXM1104812; seedM:cpd12486)
- S-adenosyl-L-methionine (MNXM1363767; chebi:59789), C15H23N6O5S, charge 1, SMILES C[S+](CC[C@H]([NH3+])C(=O)[O-])C[C@H]1O[C@@H](N2C=NC3=C2N=CN=C3N)[C@H](O)[C@@H]1O
- tRNA (MNXM91319; keggC:C00066), C15H25O16P2*3, charge 0, SMILES [*][C@@H]1O[C@H](COP(=O)(O)O[C@H]2[C@@H](O)[C@H]([*])O[C@@H]2COP(=O)(O)O[C@H]2[C@@H](O)[C@H]([*])O[C@@H]2CO)[C@@H](O)[C@H]1O

The same reaction in each source database:
- ModelSEED: S-Adenosyl-L-methionine + tRNA = S-Adenosyl-homocysteine + tRNA containing N7-methylguanine

Names: S-Adenosyl-L-methionine:tRNA (guanine-N7-)-methyltransferase; tRNA (guanine(46)-N(7))-methyltransferase
EC numbers: 2.1.1.33 (tRNA (guanine(46)-N(7))-methyltransferase)
Source identifiers: ModelSEED rxn05867
MetaNetX MNXR135068
